Thyroid gland development enabled by nfe2l2a Drer
GO-CAM causal activity model. Organism: Danio rerio.

Activities:
1. activity of nfe2l2a [mutant phenotype: PMID 42097882]
   is causally upstream of or within thyroid gland development [mutant phenotype: PMID 42097882]
2. activity of nfe2l2a [mutant phenotype: PMID 42097882]
   is causally upstream of or within regulation of thyroid hormone generation [mutant phenotype: PMID 42097882]

Gene products: nfe2l2a